Olfr1082 (MGI:MGI:3030916)
Organism: Mus musculus
Type: Gene Ontology causal activity model

Annotated activities:
- Or8k35 acts causally upstream of or within G protein-coupled receptor signaling pathway [PMID 14611657]
- Or8k35 acts causally upstream of or within sensory perception of smell [PMID 14611657]
- Or8k35 has olfactory receptor activity [PMID 14611657]
Other statements:
- Or8k35 (located in membrane) [PMID 14611657]